N4-Acetylaminobutanal:NAD+ oxidoreductase
KEGG reaction R05050

## Equation
N4-Acetylaminobutanal + NAD+ + H2O <=> 4-Acetamidobutanoate + NADH + H+

## Compounds
- H2O (C00001, H2O)
- NAD+ (C00003, C21H28N7O14P2)
- NADH (C00004, C21H29N7O14P2)
- H+ (C00080, H)
- 4-Acetamidobutanoate (C02946, C6H11NO3)
- N4-Acetylaminobutanal (C05936, C6H11NO2)

## Substrate-product pairs
- NAD+ / NADH (RC00001)
- 4-Acetamidobutanoate / N4-Acetylaminobutanal (RC00080)

## Pathways
- Arginine and proline metabolism (map00330)
- Metabolic pathways (map01100)

## Modules
- GABA biosynthesis, eukaryotes, putrescine => GABA (M00135)

## Enzymes
- aldehyde dehydrogenase (NAD+) (EC 1.2.1.3)

## Orthologs
- aldehyde dehydrogenase (NAD+) (ALDH, K00128): human ALDH2, ALDH1B1, ALDH3A2; budding yeast ALD5, HFD1, ALD3, ALD2, ALD4, ALD6; Arabidopsis ALDH2B7, ALDH3H1, ALDH2B4, ALDH22A1, ALDH3I1, ALDH3F1
- aldehyde dehydrogenase family 9 member A1 (ALDH9A1, K00149): human ALDH9A1
- aldehyde dehydrogenase family 7 member A1 (ALDH7A1, K14085): human ALDH7A1; Arabidopsis ALDH7B4

## Cross-references
- RHEA: 31234
